# (-)-alpha-Amorphene
KEGG compound C21679
Also called: (1S,4aR,8aS)-4,7-Dimethyl-1-(propan-2-yl)-1,2,4a,5,6,8a-hexahydronaphthalene

## Properties
- Formula: C15H24
- Exact mass: 204.1878
- Mol weight: 204.3511

## Reactions
- trans,trans-Farnesyl diphosphate <=> (-)-alpha-Amorphene + Diphosphate (R11827, EC 4.2.3.162)

## Cross-references
- PubChem: 350078256
